SynGO synapse annotation of Syngap1
Organism: Mus musculus
Type: Gene Ontology causal activity model
Rationale: Figure 4A-D, F, G. SynGAP/PSD-95 complex form liquid phase transition aggregation in vitro Literal: "During the sample preparations for light-scattering experiments, we found that mixing purified SynGAP CC-PBM and PSD-95 PSG above certain concentrations caused the sample solutions to become opalescent immediately. In contrast, solutions containing each individual component were always clear. We examined the solution of the SynGAP CC-PBMand PSD-95 PSG mixture shortly after mixing by light microscope and observed numerous small spherical droplets spanning various diameters, a phenomenon characteristic of liquid-to-liquid phase separation (Figure 4A). Within minutes, small droplets gradually coalesced into larger ones (Figure 4B). Isolated solutions of SynGAP CC-PBM and PSD-95 PSG, our controls, remained clear aqueous solutions at the same concentration (Figure 4A). To analyze the molecular compositions of the condensed liquid phase, we performed a sedimentation assay to separate the condensed liquid phase from the bulk aqueous solutions by centrifugation and assessed protein components in each fraction by SDS-PAGE with Coomassie blue staining (Figures 4C and 4D). Neither SynGAP CC-PBM nor PSD-95 PSG alone could form condensed liquid phase (Figure 4D). For the 1:1 molar ratio mixture of SynGAP CC-PBM and PSD-95 PSG at 100 mM, approximately half of SynGAP and PSD-95 were recovered from the condensed liquid phase (Figure 4D), indicating that it contains both SynGAP CCPBM and PSD-95 PSG. Considering that the condensed liquid phase droplet pellet volume is much smaller than that of the supernatant aqueous solution, protein concentrations for both SynGAP and PSD-95 in the condensed liquid phase are much higher (estimated to be at least 100-fold higher based on the volumes of the two fractions) than those in the aqueous solution." "The addition of a 15-residue SynGAP peptide, which binds to PSD-95 PDZ3-C with the same affinity as the SynGAP PBM does (Figure 1C), led to immediate dispersion of the condensed liquid phase into homogenous aqueous solution (Figure 4F; Movie S1) in a peptide concentration-dependent manner (Figure 4G)." Figure 7. SynGAP trimer formation and PSD-95 Binding regulates synaptic plasticity Literal: "Next, we examined if these SynGAP mutations might affect synaptic plasticity. We replaced endogenous SynGAP with the 'L-D&K-D' mutant or PSD-95 PDZ binding mutants, and also co-transfected mCherry as a cell morphology tracer and SEPGluA1 for monitoring AMPAR trafficking (Figures 7A and 7B). As to WT-SynGAP, following chemLTP induction, some synaptic spines were structurally enlarged, with newly inserted AMPARs (marked with arrows in yellow). When compared to the WT group, neurons replaced with the 'L-D&K-D' mutant have enlarged spines and more SEP-GluA1 even at the basal state ('L-D&K-D': Basal), indicating a hyper-excitation status. Interestingly, upon chemLTP induction, these neurons have further enlarged spines and more SEP-GluA1 recruitment ('L-D&K-D': chemLTP) compared to the WT group in the chemLTP state, an observation consistent with the results in Figures 6C and 6D that show less enrichment of the mutant, both at the basal and chemLTP states. Again, neurons replaced with the PSD-95 PDZ binding mutants of SynGAP also displayed larger spines and more GluA1 recruitment upon chemLTP inductions (Figures 7A and 7B). Since the 'L-D&K-D' mutant of SynGAP is easier to be dispersed from synapses than the WT counterpart (Figure 6C), we reasoned that 'L-D&K-D' mutant-containing synapses might be more sensitive in responding to weak chemLTP stimuli. To test this hypothesis, we used a weaker LTP protocol (10 mM glycine stimulation instead of 200 mM Glycine for chemLTP inductions) to investigate whether neurons replaced with the 'L-D&K-D' SynGAP mutant would respond to such weak stimuli. Neurons rescued with the WT SynGAP do not respond to the weaker stimulation. In contrast, neurons with the 'L-D&K-D' SynGAP replacement were responsive to this weaker stimulus both with enlarged spine volumes and with increased GluA1 recruitment (Figures 7C and 7D). This result indicates that the 'L-D&K-D' mutant of SynGAP is more sensitive and more responsive to weak stimuli. Taken together, the formation of SynGAP trimer plays a critical role in anchoring SynGAP to the synapse with proper dynamic modulation and thereby regulates synaptic strength under the normal physiological conditions. Our results also provide a molecular explanation to why SynGAP mutations leading to the disruption of its trimerization or alterations of its PSD-95 binding will lead to neuronal hyperexcitation because of mutation-induced excessive dispersions of SynGAP from synapses." 8/11/2017 Pim - The authors make the case that recruitment of SynGAP gives the PSD gel like properties that may be imporant for recruitment of synaptic proteins and ultimately for synaptic function.. Experimental description: Hippocampal rat cultures were used: Literal from M&M: Primary Neuronal Culture Hippocampal neurons from embryonic day 18 (E18) rats were seeded on 25-mm poly-L-lysine coated coverslips. cDNA form Mouse SynGAP and human PSD-95 were used: Constructs and Protein Expression: Literal from M&M: The full-length PSD-95 gene was PCR amplified from a human cDNA library (reference sequence NCBI: NP_001122299, 721 aa). SynGAP CC-PBM construct was PCR amplified from a mouse cDNA library (reference number UniProt: J3QQ18, 1308 aa).

Annotated activities:
1. activity of Syngap1 [RNAi, cell-based assay, cell-free assay, confocal microscopy, direct assay, immunodetection assay, microscopy, over expression analysis: PMID 27565345]
   part of: maintenance of postsynaptic specialization structure (occurs in glutamatergic synapse (part of hippocampal formation)) [PMID 27565345]

Gene products: Syngap1